Protoheme biosynthesis in Zymomonas mobilis subsp. mobilis (strain ATCC 31821 / ZM4 / CP4)

Class: Porphyrin-containing compound metabolism

Sub-pathway: protoheme from protoporphyrin-IX
Step 1 of 1: Ferrochelatase, gene hemH (ZMO0303), UniProt P57779, EC 4.98.1.1
  heme b + 2 H(+) = protoporphyrin IX + Fe(2+) [RHEA:22584]
  Location: Cytoplasm
  Function: Catalyzes the ferrous insertion into protoporphyrin IX.
  Evidence for the pathway: by sequence model
